Reaction: Oxidized o-dianisidine + 2 H2O = 3,3'-Dimethoxybenzidine + O2
Not balanced or not checked.
Compounds:
- Oxidized o-dianisidine (MNXM1100231; sabiorkM:31215)
- H2O (WATER; mnx:WATER), H2O, charge 0, SMILES [H]O[H]
- 3,3'-Dimethoxybenzidine (MNXM50349; chebi:82321), C14H16N2O2, charge 0, SMILES COC1=CC(C2=CC(OC)=C(N)C=C2)=CC=C1N
- O2 (MNXM735438; chebi:15379), O2, charge 0, SMILES O=O

The same reaction in each source database:
- SABIO-RK: O2 + o-Dianisidine = 2 H2O + Oxidized o-dianisidine

Names: laccase
EC numbers: 1.10.3.2 (laccase)
Source identifiers: SABIO-RK 15790
MetaNetX MNXR195174
